LINC01366 (Homo sapiens): relations recorded in Comparative Toxicogenomics Database

LINC01366 is affected by benzo[a]pyrene [PMID 27901495]; sodium arsenite [PMID 29301061].